RHEA:33183: citrate(in) = citrate(out)

Left side:
- citrate [citrate(3−)] (inside): CHEBI:16947; formula C6H5O7, charge -3; SMILES O=C([O-])CC(O)(CC(=O)[O-])C(=O)[O-]
Right side:
- citrate [citrate(3−)] (outside): CHEBI:16947; formula C6H5O7, charge -3; SMILES O=C([O-])CC(O)(CC(=O)[O-])C(=O)[O-]
Reaction SMILES (left to right): O=C([O-])CC(O)(CC(=O)[O-])C(=O)[O-]>>O=C([O-])CC(O)(CC(=O)[O-])C(=O)[O-]
Status: approved, transport across a membrane, chemically balanced.
Cross-references: Reactome R-HSA-9737111.2

Enzymes curated in Swiss-Prot (14 proteins, 7 organisms):
- Aspergillus niger: cexA, Citrate exporter A (A0A254TZW7; experimental; PMID:37216016)
- Aspergillus niger (strain ATCC 1015 / CBS 113.46 / FGSC A1144 / LSHB Ac4 / NCTC 3858a / NRRL 328 / USDA 3528.7): cexA, Citrate exporter A (G3Y4N5; experimental; PMID:37216016)
- Homo sapiens (Human): SLC25A14, Brain mitochondrial carrier protein 1 (O95258; experimental; PMID:31356773); SLC35G1, Solute carrier family 35 member G1 (Q2M3R5; experimental; PMID:39508819); SFXN5, Sideroflexin-5 (Q8TD22; by similarity); ANKH, Mineralization regulator ANKH (Q9HCJ1; physiological direction left-to-right; curator inference; PMID:32639996)
- Rattus norvegicus (Rat): Ankh, Mineralization regulator ANKH (P58366; physiological direction left-to-right; by similarity); Sfxn5, Sideroflexin-5 (Q8CFD0; experimental; PMID:12150972)
- Caenorhabditis elegans: sfxn-5, Sideroflexin-5 (Q5FC79; by similarity)
- Mus musculus (Mouse): Slc35g1, Solute carrier family 35 member G1 (Q8BY79; by similarity); Sfxn5, Sideroflexin-5 (Q925N0; by similarity); Ankh, Mineralization regulator ANKH (Q9JHZ2; physiological direction left-to-right; by similarity); Slc25a14, Brain mitochondrial carrier protein 1 (Q9Z2B2; by similarity)
- Yarrowia lipolytica (strain CLIB 122 / E 150) (Yeast) (Candida lipolytica): CEX1, Citrate exporter 1 (Q6C8F0; curator inference; PMID:32990722)

Literature: PMID:31062025, PMID:32990722, PMID:30553933, PMID:9218559
